Curated chemical-gene interactions, Comparative Toxicogenomics Database
Organism: Oryctolagus cuniculus

Interactions in context:
- the compound inhibits the reaction [tert-Butylhydroperoxide results in decreased activity of PNPLA8 protein] (PMID 15153555)

Compound: N,N'-diphenyl-4-phenylenediamine (MeSH C004845)
